Data on one enzyme class from the literature (BRENDA) (part 4 of 4)
Reaction: dopamine + ascorbate + O2 = noradrenaline + dehydroascorbate + H2O

Source tissue (continued):
- locus ceruleus (a 75% decrease of dopamine-beta-hydroxyase expression is observed in rats exposed to 2,4-dichlorophenoxyacetic acid through lactation for 14 days); Rattus norvegicus [Garcia 2006]
- lung; Rattus norvegicus [Rahman 2012]
- midbrain colliculus; Rattus norvegicus [Rahman 2012]
- neural crest cell line; Gallus gallus [Hong 2008b]
- neuroblastoma cell; Homo sapiens [Kim 2014]
- neuroblastoma cell (SH-SY5Y-AH1861); Homo sapiens [Hassan 2003]
- neuron (axons expressing dopamine beta hydroxyase frequenty made appositions to sympathetic and parasympathetic preganglionic neurons); Rattus norvegicus [Ranson 2006]
- neuron (neurons in primary neural crest stem cell culture); Coturnix japonica [Hong 2008a]
- oviduct; Anser cygnoides domesticus [Xu 2016]
- pancreas; Rattus norvegicus [Rahman 2012]
- pheochromocytoma cell; Rattus norvegicus [Fong 1980]
- pituitary gland; Anser cygnoides domesticus [Xu 2016]
- plasma; Homo sapiens [Frigon 1978, Bhaduri 2008]
- plasma (enzyme activity in plasma from combat veterans with or without chronic posttraumatic stress disorder, non-normal distribution, overview); Homo sapiens [Mustapic 2007]
- reproductive tissue; Anser cygnoides domesticus [Xu 2016]
- S2 cell; Drosophila melanogaster [Hess 2008]
- serum; Rattus norvegicus [Rahman 2012]
- SK-N-BE(2) cell; Homo sapiens [Kim 2014]
- SK-N-BE(2)C cell (neuroblastoma cell line); Homo sapiens [Fan 2009]
- small intestine; Rattus norvegicus [Rahman 2012]
- spleen; Rattus norvegicus [Rahman 2012]
- stellate ganglion; Mus musculus [Kvetnansky 2008]
- thoracic ganglion; Penaeus vannamei [Cheng 2016, Cheng 2017]
- tongue; Lithobates catesbeianus [Ando 2007]
- tongue (taste disc of the tongue, DBH-like immunoreactive cells are located in the intermediate layer in the taste disc, the cells show an apical process reaching the surface of the disc and one or several basal processes, overview); Lithobates catesbeianus [Ando 2007]
- vas deferens; Rattus norvegicus [Nelson 2009]
- vas deferens (DBM protein is present in Cu-negative samples but not in Cu-positive samples); Mus musculus [Nelson 2009]

Post-translational modification:
- glycoprotein; Homo sapiens, Gallus gallus [Frigon 1978, Long 1981]
- glycoprotein (3.5 residues of glucosamine per subunit, glucosamine is the only hexosamine detected); Bos taurus [Ljones 1976]
- glycoprotein (5% carbohydrate by weight); Bos taurus [Hamos 1987]
- glycoprotein (DBH is an ascorbate-dependent glycoprotein, glycosylation is observed at all four predicted sites: Asn64, Asn184, Asn344, and Asn566); Homo sapiens [Vendelboe 2016]
- glycoprotein (N-glycosylation); Penaeus vannamei [Cheng 2016]
- glycoprotein (oligosaccharide moieties do not play a role in catalysis); Bos taurus [Hamos 1987]
- phospholipoprotein (hypothesis: completely processed enzyme may be anchored to cellular membranes by binding to phosphatidylserine); Bos taurus [Gibson 1993]

Variants:
- LvDBH expression is silenced in thoracic ganglia, haemocytes and hepatopancreas of shrimp by treatment with LvDBH-dsRNA for 3 days, a decrease of DBH contents in haemocytes accompanied by decreased levels of norepinephrine and dopamine in hemolymph are observed; Penaeus vannamei [Cheng 2016]
- construction of chimera: dopamine-betamonooxygenase signal, residue 1-42 appended to peptidylglycine alpha-hydroxylating monoxygenase, result: the signal/anchor domain of enzyme is responsible for its membrane association and is likely to play a key role in the targeting of enzyme to secretory garnules in chromaffin cells and adrenergic neurons; Rattus norvegicus [Oyarce 2001]
- correlation of plasma dopamine beta-hydroxylase activity with polymorphisms in DBH gene in Eastern Indian population, genotyping, allele frequencies and effects of haplotypes, overview; Homo sapiens [Bhaduri 2008]
- genotypic and haplotypic associations of the DBH gene with plasma dopamine beta-hydroxylase activity in African Americans, genotyping, relationship between DBH polymorphisms and pDbetaH in samples, overview; Homo sapiens [Tang 2007]
- A318S (site-directed mutagenesis, the enzyme shows a marginal decrease in homospecific activity); Homo sapiens [Punchaichira 2017]
- A318S (the mutation does not influence enzyme activity); Homo sapiens [Kapoor 2011]
- A348E (retained inside cell in a premature endoplasmic reticulum form, also naturally occuring mutation); Homo sapiens [Kim 2011]
- C1021T (naturally occuring gene polymorphism, determination of the frequency in combat veterans with or without chronic posttraumatic stress disorder, overview); Homo sapiens [Mustapic 2007]
- D100E (retained inside cell in a premature endoplasmic reticulum form, also naturally occuring mutation); Homo sapiens [Kim 2011]
- D331N (retained inside cell in a premature endoplasmic reticulum form, also naturally occuring mutation); Homo sapiens [Kim 2011]
- D460N (site-directed mutagenesis, the mutant shows reduced expression levels compared to the wild-type enzyme, the mutant shows reduced expression levels compared to the wild-type enzyme); Homo sapiens [Punchaichira 2017]
- G482R (the mutation has subsequent effect on the activity of the enzyme as it is present close to the active site); Homo sapiens [Kapoor 2011]
- L208F (a natural variant - three phenotypes of enzyme isolated: 4 * L208-homoenzyme, 4 * F208-homoenzyme and 2 * F208, 2 * L208-heteroenzyme, no significant difference in kinetic properties); Bos taurus [Narita 1996]
- L317P (site-directed mutagenesis, the mutant shows secretory deficiency and is localized in the endoplasmic reticulum); Homo sapiens [Punchaichira 2017]
- L317P (the mutation does not influence enzyme activity); Homo sapiens [Kapoor 2011]
- R549C (site-directed mutagenesis, the enzyme shows a marginal decrease in homospecific activity, the mutant shows partial secretory deficiency and is localized in the endoplasmic reticulum); Homo sapiens [Punchaichira 2017]
- R549C (the mutation causes abnormal oligomerization through non-native disulfide bond formation); Homo sapiens [Kapoor 2011]
- W544S (site-directed mutagenesis, the enzyme shows a marginal decrease in homospecific activity, the mutant shows reduced expression levels compared to the wild-type enzyme); Homo sapiens [Punchaichira 2017]

Subunits:
- the enzyme contains a DOMON domain, a Cu2_monooxygen domain, and three glycosylation sites; Penaeus vannamei [Cheng 2016]
- x * 68480, predicted; Azumapecten farreri [Zhou 2011]
- x * 70000-75000, Western blot analysis, recombinant enzyme; Bos taurus [Gibson 1993]
- x * 72000, secreted and modified (N-glycosylation) form, Western blot analysis; Homo sapiens [Kim 2011]
- x * 75000, SDS-PAGE of reduced and carboxymethylated MDBH; Bos taurus [Slater 1981]
- dimer or tetramer (the enzyme occurs borh as dimer and tetramer, which can be separated by size exclusion chromatography. The dimer and tetramer do not interconvert in the pH interval pH 4-9. Under denaturing conditions, the tetramer converts to a dimer, and upon addition of a reducing agent, the dimer converts to a monomer. The dimeric structure is asymmetric. In the A chain, the two catalytic CuH and CuM domains are in a closed conformation, and in the B chain, they adopt the same open conformation as seen in peptidylglycine alpha-hydroxylating (and alpha-amidating) monooxygenase (PHM), the catalytic CuH domain in chain A is moved away from the DOMON domain and closer to the catalytic CuM domain. The DOMON domain has an immunoglobulin (Ig)Βlike beta-sandwich structure, the catalytic core (the CuH and CuM domains) has the same topology as the structure of PHM, and the dimerization domains consisting of two antiparallel alpha helices form a four-helix bundle. Following the dimerization domain, there is a beta-strand (residues 561 to 566) taking part in the catalytic CuM domain and a beta-strand (residues 608 to 614) that is part of the DOMON domain, creating a very integrated structure, coordinating residues are Asp99, Leu100, Ala115, and Asp130. The DOMON domain and the dimerization domain are linked via C154-C596. Chain A is linked via two intermolecular disulfide bonds with chain B in the dimerization domain. Enzyme structure analysis, detailed overview); Homo sapiens [Vendelboe 2016]
- tetramer (4 * 65000, deduced from cDNA); Bos taurus [Narita 1996]
- tetramer (4 * 66000-74000, SDS-PAGE after cleavage of intersubunit disulfide bonds with dithiothreitol, tetramer consists of two disulfid-linked dimers); Bos taurus [Ishida 1996]
- tetramer (4 * 72000 SDS-PAGE); Homo sapiens [Frigon 1978]
- tetramer (4 * 80000, SDS-PAGE after treatment with 2-mercaptoethanol, subunits joined in pairs by disulfide bonds); Gallus gallus [Long 1981]
- tetramer (4 * 88000 SDS-PAGE); Rattus norvegicus [Okuno 1984]

Molecular weight:
- molecular forms change depending on concentration of salts and kind of salts; Rattus norvegicus [Okuno 1984]
- 220000-250000 Da (220000 Da, L208 homoenzyme, 230000 Da, F208 homoenzyme, 250000 Da, F208/L208 heteroenzyme, low-angle laser light scattering-photometry); Bos taurus [Narita 1996]
- 260000 Da (native enzyme, low-angle laser light scattering photometry coupled with high-performance gel filtration); Bos taurus [Ishida 1996]
- 280000 Da (SDS-PAGE with 0.01% SDS); Bos taurus [Aunis 1973]
- 290000 Da; Bos taurus [Ljones 1976]
- 290000 Da (sedimentation equilibrium analysis, 5 mM potassium phosphate buffer, pH 6.8, 0.1 M NaCl); Bos taurus [Tian 1994, Friedman 1965]
- 300000 Da; Rattus norvegicus [Fong 1980]
- 300000 Da (dimeric form, SDS-PAGE); Homo sapiens [Frigon 1978]
- 316000 Da (gel filtration); Gallus gallus [Long 1981]
- 370000 Da (in 5% ammonium sulfate buffer); Rattus norvegicus [Okuno 1984]
- 450000 Da (in 0.2 M NaCl); Rattus norvegicus [Okuno 1984]
- 600000 Da (in 1 M NaCl); Rattus norvegicus [Okuno 1984]
- 610000 Da (tetrameric form, SDS-PAGE); Homo sapiens [Frigon 1978]
- 65000 Da (4 * 65000, deduced from cDNA); Bos taurus [Narita 1996]
- 68480 Da (x * 68480, predicted); Azumapecten farreri [Zhou 2011]
- 72000 Da (4 * 72000 SDS-PAGE); Homo sapiens [Frigon 1978]
- 72000 Da (x * 72000, secreted and modified (N-glycosylation) form, Western blot analysis); Homo sapiens [Kim 2011]
- 75000 Da (Western blot analysis); Mus musculus, Rattus norvegicus [Nelson 2009]
- 75000 Da (x * 75000, SDS-PAGE of reduced and carboxymethylated MDBH); Bos taurus [Slater 1981]
- 80000 Da (4 * 80000, SDS-PAGE after treatment with 2-mercaptoethanol, subunits joined in pairs by disulfide bonds); Gallus gallus [Long 1981]
- 800000 Da (in 5 mM sodium phosphate buffer, pH 7.0); Rattus norvegicus [Okuno 1984]
- 88000 Da (4 * 88000 SDS-PAGE); Rattus norvegicus [Okuno 1984]

pH optimum:
- pI: 6.6 in the presence of 8 M urea; Rattus norvegicus [Okuno 1984]
- 4.6; Rattus norvegicus [Fortin 1993]
- 4.8-5; Felis catus [Fortin 1993]
- 5 (pI: 5.8); Homo sapiens [Frigon 1978]
- 5-6; Gallus gallus [Long 1981]
- 5.2 (assay at); Homo sapiens [Punchaichira 2017]
- 6 (for the ferrocyanide as the sole electron donor); Bos taurus [Rosenberg 1980]
- 6 (without anion activation or reaction with N,N,NĀ,NĀ-tetramethyl-p-phenylenediamine activated with 0.6 M Cl-); Bos taurus [Terland 2003]

pH range:
- 4.5-6.5 (sharp decrease in activity between pH 4.5 and 5.0 and between pH 6.0 and 6.5); Gallus gallus [Long 1981]

Temperature optimum:
- 37 °C (assay at); Homo sapiens [Bhaduri 2008, Punchaichira 2017]
- 50 °C; Bos taurus [Aunis 1973]

pI:
- 6.23 (theoretical); Azumapecten farreri [Zhou 2011]

Thermal stability:
- 4 °C (24 h, 10-15% loss of activity); Gallus gallus [Long 1981]
- 50 °C (4 h, about 10% loss of activity); Bos taurus [Skotland 1979]
- 60 °C (2 h, about 30% loss of activity); Bos taurus [Skotland 1979]

Stability:
- freezing and subsequent thawing results in rapid decrease of activity; Homo sapiens [Frigon 1978]

Storage:
- -20°C, stable for at least 6 weeks; Gallus gallus [Long 1981]
- -30°C, 10 mM potassium phosphate buffer, pH 6.5, stable for at least 1 month; Bos taurus [Aunis 1973]
- -80°C; Drosophila melanogaster [Hess 2008]
- 0-4°C, 10-15% loss of activity in 24 h; Bos taurus [Aunis 1973]
- 4°C, 0.5 M NaCl in 0.02 M sodium phosphate, pH 7.0, several weeks; Homo sapiens [Frigon 1978]
- 4°C, stable for at least several days, dimeric species; Bos taurus [Ishida 1996]

Cloning:
- C12 cells transfected with expression vector for full length or truncated inactive Egr1 and DBH promoter-driven luciferase constructs p5'DBH/Luc (-1625/+21), p5'DBH/Luc (-247/+21) and p5'DBH/Luc (-200/+21); Rattus norvegicus [Cheng 2008]
- expressed in Escherichia coli TOP10F'; Azumapecten farreri [Zhou 2011]
- expression in AtT-20 corticotrope tumor cells, PC12 pheochromocytoma cells and Chinese hamster ovary cells; Rattus norvegicus [Oyarce 2001]
- expression in Drosophila Schneider 2 cells; Bos taurus [Gibson 1993]
- gene DBH containing 12 exons that span approximately 23 kb of human chromosome 9, DNA and amino acid sequence determination and analysis, genotyping of ns/del, rs1611115, rs2519152, and rs6271; Homo sapiens [Tang 2007]
- gene DBH, DNA and amino acid sequence determination and analysis, a GATA-3 response sequence of the distal DBH promoter, the ubiquitously expressed AP4 protein physically interacts with the upstream DBH promoter subdomain at -863 to -858 bp and regulates DBH promoter function, interaction analysis, the AP4 protein-DBH/AP4 DNA complex is not affected by addition of nonspecific Sp1 sequences, overview; Homo sapiens [Hong 2008a]
- gene DBH, DNA and amino acid sequence determination and analysis, expression of the GST-tagged enzyme in Escherichia coli strain BL21 (DE3); Coturnix japonica [Hong 2008a]
- gene DBH, DNA and amino acid sequence determination and analysis, genotyping, overview; Homo sapiens [Bhaduri 2008]
- gene dbh, DNA and amino acid sequence determination and analysis, sequence comparisons and phylogenetic analysis and tree, quantitative real-time PCR enzyme expression analysis; Penaeus vannamei [Cheng 2016]
- gene dbh, recombinant expression of wild-type and mutant enzymes in HEK293 cells, generation of transient and stable lines expressing the mutant variant enzymes, genotype-phenotype correlations; Homo sapiens [Punchaichira 2017]
- gene gDBH, DNA and amino acid sequence determination and analysis, sequence comparisons and phylogenetic analysis, real-time quantitative PCR enzyme expression analysis; Anser cygnoides domesticus [Xu 2016]
- mouse strain carrying the conditional allele of glucocorticoid receptor (GR) crossed with a transgenic mouse line expressing the Cre recombinase under the control of the DBH gene; Mus musculus [Parlato 2009]
- myc-tagged version expressed in CHO cell; Homo sapiens [Kim 2011]
- recombinant expression in HEK 293S cells; Homo sapiens [Vendelboe 2016]
- TbetaM expressed in Drosophila Schneider 2 (S2) cells; Drosophila melanogaster [Hess 2008]

Purification:
- by anion exchange and His tag affinity chromatography, and gel filtration; Drosophila melanogaster [Hess 2008]
- large scale; Bos taurus [Ljones 1976]
- partial; Bos taurus [Levin 1960]
- partially, from adrenal medulla after crude extract PEG 6000 precipitation and DEAE-Sepharose chromatography; Bos taurus [Mitrochkine 1998]
- recombinant enzyme; Bos taurus [Gibson 1993]

Application:
- diagnostics (genotype-controlled measurement of plasma DBH activity might be used as a potential biological marker of the response to trauma); Homo sapiens [Mustapic 2007]
- drug development (inhibitors of enzyme DBH nepicastat and etamicastat are currently in clinical development for treatment of cocaine dependence); Homo sapiens [Vendelboe 2016]
- medicine (a -1021C/T polymorphism in human dopamine-beta-hydroxyase shows an correlation with fasting plasma glucose in association with hypertension. CC homozygotes show a steeper increase in probability of hypertension with FPG than T allele carriers); Homo sapiens [Abe 2005]
- medicine (adequate dietary Cu is essential to support DBM function in vivo); Mus musculus, Rattus norvegicus [Nelson 2009]
- medicine (ethanol causes concentration- and time-dependent increase in DBH gene transcription. Protein kinase A, mitogen-activated protein kinase/extracellular signal -regulated kinase kinase, and casein kinase II inhibitors block induction of dopamine beta-hydroxylase and a large subset of ethanol-responsive genes. Ethanol regulation of dopamine beta-hydroxylase requires a functional cAMP-response element and its binding protein and may require interaction of multiple kinase pathways. These studies may have implications for behavioral responses to ethanol or mechanisms underlying ethanol-related neurological disease); Homo sapiens [Hassan 2003]
- medicine (inhibitors of enzyme DBH nepicastat and etamicastat are currently in clinical development for treatment of cocaine dependence); Homo sapiens [Vendelboe 2016]
- medicine (simple photometric method in clinical chemistry for determining the DBH activity in human blood, which parallels the protein level, and the high interest in DBH activity in the blood in various diseases that affect central and peripheral catecholamine systems, such as DBH deficiency and pheochromocytoma); Homo sapiens [Nagatsu 2009]
- medicine (the antidepressant drug imipramine counteracts the chronic mild stress-induced reduction of plasma dopamine beta-hydroxylase activity); Rattus norvegicus [Grabowska 2004]

Enzyme: EC 1.14.17.1: dopamine beta-monooxygenase.
Names used:
- 3,4-dihydroxy-phenylethylamine, ascorbate: oxygen oxidoreductase (3-hydroxylating); Rattus norvegicus [Rahman 2012]
- DbetaH; Rattus norvegicus, Homo sapiens [Garcia 2006, Ranson 2006, Bhaduri 2008]
- DbetaM; Homo sapiens [Klinman 2006]
- DBH; Bos taurus, Homo sapiens, Rattus norvegicus, Mus musculus, Anser cygnoides domesticus, Penaeus vannamei [Mitrochkine 1998, Terland 2003, Hassan 2003, Paclt 2004, Abe 2005, Grabowska 2006, Mustapic 2007, Kvetnansky 2008, Guindalini 2008, Cheng 2008, Nagatsu 2009, Parlato 2009, Fan 2009, Rahman 2012, Kapoor 2011, Kato 2017, Xu 2016, Kim 2014, Cheng 2016, Cheng 2017, Punchaichira 2017, Vendelboe 2016]
- DBM; Mus musculus, Rattus norvegicus [Nelson 2009]
- dopamine beta hydroxylase; Azumapecten farreri [Zhou 2011]
- dopamine beta-hydroxylase; Bos taurus, Rattus norvegicus, Homo sapiens, Lithobates catesbeianus, Coturnix japonica, Gallus gallus, Anser cygnoides domesticus, Mus musculus, Penaeus vannamei [Mitrochkine 1998, Terland 2003, Grabowska 2004, Mustapic 2007, Bhaduri 2008, Ando 2007, Hong 2008a, Hong 2008b, Cheng 2008, Nagatsu 2009, Fan 2009, Kim 2011, Kapoor 2011, Kato 2017, Xu 2016, Kim 2014, Cheng 2016, Cheng 2017, Vendelboe 2016]
- dopamine beta-mono-oxygenase; Mus musculus, Rattus norvegicus [Nelson 2009]
- dopamine beta-monooxygenase; Homo sapiens [Klinman 2006]
- dopamine-B-hydroxylase (DBH); Bos taurus [May 1983]
- dopamine-beta hydroxylase; Homo sapiens [Guindalini 2008]
- dopamine-beta-hydroxylase; Homo sapiens, Rattus norvegicus, Mus musculus [Paclt 2004, Kvetnansky 2008, Parlato 2009, Rahman 2012, Punchaichira 2017]
- dopamine-beta-monooxygenase; Bos taurus [Wimalasena 2004]
- gDBH; Anser cygnoides domesticus [Xu 2016]
- LvDBH; Penaeus vannamei [Cheng 2016]
- MDBH (membrane-associated dopamine beta-monooxygenase); Bos taurus [Slater 1981]
- pDbetaH; Homo sapiens [Tang 2007]
- plasma DbetaH activity; Homo sapiens [Tang 2007]
- plasma dopamine beta-hydroxylase; Homo sapiens [Bhaduri 2008, Tang 2007]
- plDbetaH; Homo sapiens [Bhaduri 2008]
- SDBH (soluble dopamine beta-monooxygenase); Bos taurus [Slater 1981]
- TBetaM; Drosophila melanogaster [Hess 2008]
- tyramine beta-monooxygenase; Drosophila melanogaster [Hess 2008]

References:
[Slater 1981] Slater, E.P.; Zaremba, S.; Hogue-Angeletti, R.A. Purification of membrane-bound dopamine beta-monooxygenase from chromaffin granules: relation to soluble dopamine beta-monooxygenase (1981), Arch. Biochem. Biophys., 211, 288-296.
[Okuno 1984] Okuno, S.; Fujisawa, H. Purification and characterization of rat dopamine beta-monooxygenase and monoclonal antibodies to the enzyme (1984), Biochim. Biophys. Acta, 799, 260-269.
[Tian 1994] Tian, G.; Berry, J.A.; Klinman, J.P. Oxygen-18 kinetic isotope effects in the dopamine beta-monooxygenase reaction: Evidence for a new chemical mechanism in non-heme, metallomonooxygenase (1994), Biochemistry, 33, 226-234.
[Fong 1980] Fong, J.C.; Shenkman, L.; Goldstein, M. Purification and characterization of rat pheochromocytoma dopamine beta-hydroxylase (1980), J. Neurochem., 34, 346-350.
[Frigon 1978] Frigon, R.P.; Stone, R.A. Human plasma dopamine beta-hydroxylase. Purification and properties (1978), J. Biol. Chem., 253, 6780-6786.
[Long 1981] Long, R.A.; Weppelman, R.M.; Taylor, J.E.; Tolman, R.L.; Olson, G. Purification and characterization of avian dopamine beta-hydroxylase (1981), Biochemistry, 20, 7423-7431.
[Aunis 1973] Aunis, D.; Miras-Portugal, M.T.; Mandel, P. Bovine adrenal medullary dopamine beta-hydroxylase: purification by affinity chromatography, kinetic studies and presence of essential histidyl residues (1973), Biochim. Biophys. Acta, 327, 313-327.
[Hamos 1987] Hamos, J.; Desai, P.R.; Villafranca, J.J. Characterization and kinetic studies of deglycosylated dopamine beta-hydroxylase (1987), FASEB J., 1, 143-148.
[Levin 1960] Levin, E.Y.; Levenberg, B.; Kaufman, S. The enzymatic conversion of 3,4-dihydroxyphenylethylamine to norepinephrine (1960), J. Biol. Chem., 235, 2080-2086.
[Friedman 1965] Friedman, S.; Kaufman, S. 3,4-dihydroxyphenylethylamine beta-hydroxylase. Physical properties, copper content, and role of copper in the catalytic acttivity (1965), J. Biol. Chem., 240, 4763-4773.
[Rosenberg 1980] Rosenberg, R.C.; Gimble, J.M.; Lovenberg, W. Inhibition of dopamine-beta-hydroxylase by alternative electron donors (1980), Biochim. Biophys. Acta, 613, 62-72.
[May 1983] May, S.W.; Mueller, P.W.; Padgette, S.R.; Herman, H.H.; Phillips, R.S. Dopamine-beta-hydroxylase: suicide inhibition by the novel olefinic substrate, 1-phenyl-1-aminomethylethene (1983), Biochem. Biophys. Res. Commun., 110, 161-168.
[Ljones 1976] Ljones, T.; Skotland, T.; Flatmark, T. Purification and characterization of dopamine beta-hydroxylase from bovine adrenal medulla (1976), Eur. J. Biochem., 61, 525-533.
[Skotland 1979] Skotland, T.; Ljones, T. The enzyme-bound copper of dopamine beta-monooxygenase. Reaction with copper chelators, preparation of the apoprotein, and kinetics of the reconstitution by added copper (1979), Eur. J. Biochem., 94, 145-151.
[Gibson 1993] Gibson, K.R.; Vanek, P.G.; Kaloss, W.D.; Collier, G.B.; Connaughton, J.F.; Angelichio, M.; Livi, G.P.; Fleming, P.J. Expression of dopamine beta-hydroxylase in Drosophila Schneider 2 cells. Evidence for a mechanism of membrane binding other than uncleaved signal peptide (1993), J. Biol. Chem., 268, 9490-9495.
[Ishida 1996] Ishida, T.; Narita, M.; Nozaki, M.; Horiike, K. Selective cleavage and modification of the intersubunit disulfide bonds of bovine dopamine beta-monooxygenase: conversion of tetramer to active dimer (1996), J. Biochem., 120, 346-352.
[Fortin 1993] Fortin, D.; Coulon, J.F.; Roberge, A.G. Comparative study of biochemical parameters and kinetic properties of dopamine-beta-hydroxylase activity from cat and rat adrenals (1993), Comp. Biochem. Physiol. B, 104, 567-575.
[Narita 1996] Narita, M.; Ishida, T.; Tomoyoshi, T.; Nozaki, M.; Horiike, K. A natural variant of bovine dopamine beta-monooxygenase with phenylalanine as residue 208: purification and characterization of the variant homo- and heterotetramers of (F208)4 and (F208)2(L208)2 (1996), FEBS Lett., 396, 208-212.
[Oyarce 2001] Oyarce, A.M.; Steveson, T.C.; Jin, L.; Eipper, B.A. Dopamine beta-monooxygenase signal/anchor sequence alters trafficking of peptidylglycine alpha-hydroxylating monooxygenase (2001), J. Biol. Chem., 276, 33265-33272.
[Mitrochkine 1998] Mitrochkine, A.A.; Eydoux, E.; Gil, G.; Reglier, M. Aminoindanes in oxygen atom transfer reactions, 1: Enzymatic hydroxylation by dopamine beta-hydroxylase (1998), Eur. J. Org. Chem., 1998, 1171-1176.
[Terland 2003] Terland, O.; Flatmark, T. Anion- and pH-dependent activation of the soluble form of dopamine beta-hydroxylase (2003), Biochem. J., 369, 675-679.
[Hassan 2003] Hassan, S.; Duong, B.; Kim, K.S.; Miles, M.F. Pharmacogenomic analysis of mechanisms mediating ethanol regulation of dopamine beta-hydroxylase (2003), J. Biol. Chem., 278, 38860-38869.
[Wimalasena 2004] Wimalasena, D.S.; Wimalasena, K. Kinetic evidence for channeling of dopamine between monoamine transporter and membranous dopamine-beta-monooxygenase in chromaffin granule ghosts (2004), J. Biol. Chem., 279, 15298-15304.
[Paclt 2004] Paclt, I.; Koudelova, J. Changes of dopamine-beta-hydroxylase activity during ontogenesis in healthy subjects and in an experimental model (rats) (2004), Physiol. Res., 53, 661-667.
[Grabowska 2004] Grabowska, M.; Schlegel-Zawadzka, M.; Papp, M.; Nowak, G. Effect of imipramine treatment on plasma dopamine beta-hydroxylase activity in chronic mild stress in rats (2004), Pol. J. Pharmacol., 56, 825-829.
[Garcia 2006] Garcia, G.B.; Konjuh, C.; Duffard, R.O.; Evangelista de Duffard, A.M. Dopamine-beta-hydroxylase immunohistochemical study in the locus coeruleus of neonate rats exposed to 2,4-dichlorophenoxyacetic acid through mothers milk (2006), Drug Chem. Toxicol., 29, 435-442.
[Abe 2005] Abe, M.; Wu, Z.; Yamamoto, M.; Jin, J.J.; Tabara, Y.; Mogi, M.; Kohara, K.; Miki, T.; Nakura, J. Association of dopamine beta-hydroxylase polymorphism with hypertension through interaction with fasting plasma glucose in Japanese (2005), Hypertens. Res., 28, 215-221.
[Klinman 2006] Klinman, J.P. The copper-enzyme family of dopamine b-monooxygenase and peptidylglycine a-hydroxylating monooxygenase: Resolving the chemical pathway for substrate hydroxylation (2006), J. Biol. Chem., 281, 3013-3016.
[Grabowska 2006] Grabowska, M.; Przyslawski, J.; Boleslawska, I.; Schlegel-Zawadzka, M. Status of serum copper and dopamine beta-hydroxylase (DBH) activity in healthy population (2006), Metal Ions in Biology and Medicine, 9, 525-529.
[Ranson 2006] Ranson, R.N.; Santer, R.M.; Watson, A.H. The relationship between serotonin, dopamine beta hydroxylase and GABA immunoreactive inputs and spinal preganglionic neurones projecting to the major pelvic ganglion of Wistar rats (2006), Neuroscience, 141, 1935-1949.
[Mustapic 2007] Mustapic, M.; Pivac, N.; Kozaric-Kovacic, D.; Dezeljin, M.; Cubells, J.F.; Mueck-Seler, D. Dopamine beta-hydroxylase (DBH) activity and -1021C/T polymorphism of DBH gene in combat-related post-traumatic stress disorder (2007), Am. J. Med. Genet. B Neuropsychiatr. Genet., 144B, 1087-1089.
[Bhaduri 2008] Bhaduri, N.; Mukhopadhyay, K. Correlation of plasma dopamine beta-hydroxylase activity with polymorphisms in DBH gene: a study on Eastern Indian population (2008), Cell. Mol. Neurobiol., 28, 343-350.
[Ando 2007] Ando, H.; Tomida, M.; Inoue, K.; Asanuma, N. Dopamine beta-hydroxylase like immunoreactive cells in the frog taste disc (2007), Chem. Senses, 32, 825-832.
[Tang 2007] Tang, Y.L.; Epstein, M.P.; Anderson, G.M.; Zabetian, C.P.; Cubells, J.F. Genotypic and haplotypic associations of the DBH gene with plasma dopamine beta-hydroxylase activity in African Americans (2007), Eur. J. Hum. Genet., 15, 878-883.
[Hong 2008a] Hong, S.J.; Choi, H.J.; Hong, S.; Huh, Y.; Chae, H.; Kim, K.S. Transcription factor GATA-3 regulates the transcriptional activity of dopamine beta-hydroxylase by interacting with Sp1 and AP4 (2008), Neurochem. Res., 33, 1821-1831.
[Kvetnansky 2008] Kvetnansky, R.; Krizanova, O.; Tillinger, A.; Sabban, E.L.; Thomas, S.A.; Kubovcakova, L. Regulation of gene expression of catecholamine biosynthetic enzymes in dopamine-beta-hydroxylase- and CRH-knockout mice exposed to stress (2008), Ann. N. Y. Acad. Sci., 1148, 257-268.
[Guindalini 2008] Guindalini, C.; Laranjeira, R.; Collier, D.; Messas, G.; Vallada, H.; Breen, G. Dopamine-beta hydroxylase polymorphism and cocaine addiction (2008), Behav. Brain Funct., 4, 1-4.
[Hong 2008b] Hong, S.J.; Chae, H.; Lardaro, T.; Hong, S.; Kim, K.S. Trim11 increases expression of dopamine beta-hydroxylase gene by interacting with Phox2b (2008), Biochem. Biophys. Res. Commun., 368, 650-655.
[Nelson 2009] Nelson, K.T.; Prohaska, J.R. Copper deficiency in rodents alters dopamine beta-mono-oxygenase activity, mRNA and protein level (2009), Br. J. Nutr., 102, 18-28.
[Cheng 2008] Cheng, S.Y.; Serova, L.I.; Glazkova, D.; Sabban, E.L. Regulation of rat dopamine beta-hydroxylase gene transcription by early growth response gene 1 (Egr1) (2008), Brain Res., 1193, 1-11.
[Nagatsu 2009] Nagatsu, T. Simple photometric assay of dopamine-beta-hydroxylase activity in human blood: Useful in clinical chemistry (2009), Clin. Chem., 55, 193-194.
[Parlato 2009] Parlato, R.; Otto, C.; Tuckermann, J.; Stotz, S.; Kaden, S.; Groene, H.J.; Unsicker, K.; Schuetz, G. Conditional inactivation of glucocorticoid receptor gene in dopamine-beta-hydroxylase cells impairs chromaffin cell survival (2009), Endocrinology, 150, 1775-1781.
[Hess 2008] Hess, C.; McGuirl, M.; Klinman, J. Mechanism of the insect enzyme, tyramine beta-monooxygenase, reveals differences from the mammalian enzyme, dopamine beta-monooxygenase (2008), J. Biol. Chem., 283, 3042-3049.
[Fan 2009] Fan, Y.; Huang, J.; Kieran, N.; Zhu, M.Y. Effects of transcription factors Phox2 on expression of norepinephrine transporter and dopamine beta-hydroxylase in SK-N-BE(2)C cells (2009), J. Neurochem., 110, 1502-1513.
[Zhou 2011] Zhou, Z.; Wang, L.; Yang, J.; Zhang, H.; Kong, P.; Wang, M.; Qiu, L.; Song, L. A dopamine beta hydroxylase from Chlamys farreri and its induced mRNA expression in the haemocytes after LPS stimulation (2011), Fish Shellfish Immunol., 30, 154-162.
[Kim 2011] Kim, C.H.; Leung, A.; Huh, Y.H.; Yang, E.; Kim, D.J.; Leblanc, P.; Ryu, H.; Kim, K.; Kim, D.W.; Garland, E.M.; Raj, S.R.; Biaggioni, I.; Robertson, D.; Kim, K.S. Norepinephrine deficiency is caused by combined abnormal mRNA processing and defective protein trafficking of dopamine beta-hydroxylase (2011), J. Biol. Chem., 286, 9196-9204.
[Rahman 2012] Rahman, M.K.; Choudhary, M.I.; Islam, M.R.; Hafizur, R.M. Developmental changes of catecholamine-mediating enzyme - dopamine-beta-hydroxylase and its cofactors in central and peripheral tissues and serum of long-evans rats (2012), Int. J. Biomed. Sci., 8, 194-203.
[Kapoor 2011] Kapoor, A.; Shandilya, M.; Kundu, S. Structural insight of dopamine beta-hydroxylase, a drug target for complex traits, and functional significance of exonic single nucleotide polymorphisms (2011), PLoS ONE, 6, e26509.
[Kato 2017] Kato, K.; Fushuku, S.; Yamamoto, Y. Age-related changes in immunoreactivity for dopamine beta-hydroxylase in carotid body glomus cells in spontaneously hypertensive rats (2017), Auton. Neurosci., 205, 50-56 .
[Xu 2016] Xu, Q.; Song, Y.; Liu, R.; Chen, Y.; Zhang, Y.; Li, Y.; Zhao, W.; Chang, G.; Chen, G. The dopamine beta-hydroxylase gene in Chinese goose (Anas cygnoides) cloning, characterization, and expression during the reproductive cycle (2016), BMC Genet., 17, 48 .
[Kim 2014] Kim, S.; Park, J.; Moon, J.; Choi, H. Alpha-synuclein interferes with cAMP/PKA-dependent upregulation of dopamine beta-hydroxylase and is associated with abnormal adaptive responses to immobilization stress (2014), Exp. Neurol., 252, 63-74 .
[Cheng 2016] Cheng, W.; Ka, Y.W.; Chang, C.C. Dopamine beta-hydroxylase participate in the immunoendocrine responses of hypothermal stressed white shrimp, Litopenaeus vannamei (2016), Fish Shellfish Immunol., 59, 166-178 .
[Cheng 2017] Cheng, W.; Ka, Y.W.; Chang, C.C. Involvement of dopamine beta-hydroxylase in the neuroendocrine-immune regulatory network of white shrimp, Litopenaeus vannamei (2017), Fish Shellfish Immunol., 68, 92-101 .
[Punchaichira 2017] Punchaichira, T.J.; Dey, S.K.; Mukhopadhyay, A.; Kundu, S.; Thelma, B.K. Characterization of SNPs in the dopamine-beta-hydroxylase gene providing new insights into its structure-function relationship (2017), Neurogenetics, 18, 155-168 .
[Vendelboe 2016] Vendelboe, T.V.; Harris, P.; Zhao, Y.; Walter, T.S.; Harlos, K.; El Omari, K.; Christensen, H.E. The crystal structure of human dopamine beta-hydroxylase at 2.9 A resolution (2016), Sci. Adv., 2, e1500980 .